Organism: Homo sapiens

Ligands in cell-cell communication lists:
1. A2M (Alpha-2-macroglobulin): listed by ConnectomeDB2025; PMID 12194978, 32541810
2. CDNF (Cerebral dopamine neurotrophic factor): listed by OmniPath ligrecextra

Receptor: HSPA5
Protein name: Endoplasmic reticulum chaperone BiP